MNXR196341: 1-O-vanilloyl-beta-D-glucose:pelargonidin-3-O-beta-D-glucoside 7-O-beta-D-glucosyltransferase

Reaction: Pelargonidin 3-glucoside (MNXM1368464) + 1-O-(4-hydroxy-3-methoxybenzoyl)-beta-D-glucose (MNXM97184) = Pelargonidin 3,7-di-O-beta-D-glucoside (MNXM1368870) + H(+) (MNXM1) + vanillate (MNXM982)
Mass and charge balanced.
Compounds:
- Pelargonidin 3-glucoside (MNXM1368464; seedM:cpd08919), C21H20O10, charge 0, SMILES O=C1C=C(O)C=C2OC(C3=CC=C(O)C=C3)=C(O[C@@H]3O[C@H](CO)[C@@H](O)[C@H](O)[C@H]3O)C=C12
- 1-O-(4-hydroxy-3-methoxybenzoyl)-beta-D-glucose (MNXM97184; chebi:71512), C14H18O9, charge 0, SMILES COC1=C(O)C=CC(C(=O)O[C@@H]2O[C@H](CO)[C@@H](O)[C@H](O)[C@H]2O)=C1
- Pelargonidin 3,7-di-O-beta-D-glucoside (MNXM1368870; seedM:cpd31141), C27H30O15, charge 0, SMILES O=C1C=C(O[C@@H]2O[C@H](CO)[C@@H](O)[C@H](O)[C@H]2O)C=C2OC(C3=CC=C(O)C=C3)=C(O[C@@H]3O[C@H](CO)[C@@H](O)[C@H](O)[C@H]3O)C=C12
- H(+) (MNXM1; mnx:PROTON), H, charge 1, SMILES [H+]
- vanillate (MNXM982; chebi:16632), C8H7O4, charge -1, SMILES COC1=C(O)C=CC(C(=O)[O-])=C1

The same reaction in each source database:
- ModelSEED rxn40136 (1-O-vanilloyl-beta-D-glucose:pelargonidin-3-O-beta-D-glucoside 7-O-beta-D-glucosyltransferase): Pelargonidin 3-glucoside + 1-O-Vanilloyl-beta-D-glucose = H+ + Vanillate + Pelargonidin 3,7-di-O-beta-D-glucoside
